# Budlein A
KEGG compound C09351

Properties
  Formula: C20H22O7
  Exact mass: 374.1366
  Mol weight: 374.38

Classification
  Phytochemical compounds > Terpenoids > Sesquiterpenoids (C15) > Germacrenes

Cross-references
  CAS: 59481-48-0
  PubChem: 11542
  KNApSAcK: C00003226
  NIKKAJI: J12.452D
